Impact of NPC86 on insulin signaling and inflammatory pathways in adipose tissue
NPC86 Increases LncRNA Gas5 In Vivo to Improve Insulin Sensitivity and Metabolic Function in Diet-Induced Obese Diabetic Mouse Model. Anna Kharitonova, et al. Int J Mol Sci. 2025 Apr;26(8). PMC12027414, F6

Impact of NPC86 on insulin signaling and inflammatory pathways in adipose tissue. (a) KEGG pathway diagrams illustrating changes in the insulin signaling pathway in the DIOD (top) and DIOD + NPC86 (500 ng/kg b.w. and 1 μg/kg b.w.; bottom) groups. The color gradient represents log2 fold changes in gene expression, with red indicating upregulation and green indicating downregulation. (b) Bar plot illustrating fold-change values of differentially expressed genes (DEGs) involved in insulin signaling (DIOD vs. DIOD + NPC86 (500 ng/kg b.w. and 1 μg/kg b.w.) mice). The x-axis represents the log2 fold-change in gene expression between the DIOD and NPC86-treated mice. Positive values indicate genes that are upregulated following NPC86 treatment, whereas negative values represent genes that are downregulated. (c) KEGG pathway analysis of the MAPK signaling pathway in DIOD (left) and NPC86-treated (500 ng/kg b.w. and 1 μg/kg b.w.; right) mice. Colored boxes indicate log2 fold-change values, with red representing upregulation and green representing downregulation of gene expression. (d) Bar plot showing fold-change values of genes involved in the MAPK signaling pathway between DIOD and DIOD + NPC86 mice (500 ng/kg b.w. and 1 μg/kg b.w.). Positive values indicate upregulation, while negative values indicate downregulation following NPC86 treatment, highlighting its regulatory effects on MAPK-related gene expression. (e) Bar plot showing the number of upregulated and downregulated genes involved in key cellular metabolic pathways in DIOD vs. DIOD + NPC86-treated mice (500 ng/kg b.w. and 1 μg/kg b.w.). The x-axis represents the number of differentially expressed genes (DEGs), while the bars indicate whether genes were upregulated or downregulated following NPC86 treatment

Candidate Homo sapiens genes, from OCR of the figure and alias matching: CRK, EXOC7, RHOQ, SH2B2, CBL, TRIP10, INPP1, SOCS3, MAPK10, ACACA, PRKAB1, FASN, SREBF1, HK1, G6PC3, FBP2, INS, PIK3R3, AKT2, GSK3B, GYS1, PHKA1, PYGM, PTPRF, TSC2, TSC1, PDE3B, LIPE, RHEB, BAD, MTOR, RP6, MKNK2, GRB2, SOS1, HRAS, MAP2K1, SORBS1, INSR, INPPL1, INPP5A, PRKCI, FOXO1, AK2, RPTOR, EIF4EBP1, SOST, ARAF, ELK1, HK2, GYS2, PIK3CB
